BioModels MODEL1112110002: Farhy2009_GlucagonCounterRegulationModel

Publication: PMID 19897107

This a model from the article:
Pancreatic network control of glucagon secretion and counterregulation.
Farhy LS, McCall AL. Methods Enzymol. 2009;467:547-81. 19897107 ,
Abstract:
Glucagon counterregulation (GCR) is a key protection against hypoglycemia compromised in insulinopenic diabetes by an unknown mechanism. In this work, we present an interdisciplinary approach to the analysis of the GCR control mechanisms. Our results indicate that a pancreatic network which unifies a few explicit interactions between the major islet peptides and blood glucose (BG) can replicate the normal GCR axis and explain its impairment in diabetes. A key and novel component of this network is an alpha-cell auto-feedback, which drives glucagon pulsatility and mediates triggering of pulsatile GCR by hypoglycemia via a switch-off of the beta-cell suppression of the alpha-cells. We have performed simulations based on our models of the endocrine pancreas which explain the in vivo GCR response to hypoglycemia of the normal pancreas and the enhancement of defective pulsatile GCR in beta-cell deficiency by switch-off of intrapancreatic alpha-cell suppressing signals. The models also predicted that reduced insulin secretion decreases and delays the GCR. In conclusion, based on experimental data we have developed and validated a model of the normal GCR control mechanisms and their dysregulation in insulin deficient diabetes. One advantage of this construct is that all model components are clinically measurable, thereby permitting its transfer, validation, and application to the study of the GCR abnormalities of the human endocrine pancreas in vivo.

Compartments: body (size 1)

Species
- GL: initial 50; fixed
- INS: initial 50; fixed

Rules and equations
- BG = {parameter_1 if time < 1; otherwise parameter_2}
- pulse = {10 if time >= 0 and time <= 0.02; otherwise {10 if time >= 0.11 and time <= 0.13; otherwise {10 if time >= 0.22 and time <= 0.24; otherwise {10 if time >= 0.33 and time <= 0.35; otherwise {10 if time >= 0.44 and time <= 0.46; otherwise {10 if time >= 0.55 and time <= 0.57; otherwise {10 if time >= 0.66 and time <= 0.68; otherwise {10 if time >= 0.77 and time <= 0.79; otherwise {10 if time >= 0.88 and time <= 0.9; otherwise {10 if time >= 0.99 and time <= 1.01; otherwise {10 if time >= 1.1 and time <= 1.12; otherwise {10 if time >= 1.21 and time <= 1.23; otherwise {10 if time >= 1.32 and time <= 1.34; otherwise {10 if time >= 1.43 and time <= 1.45; otherwise {10 if time >= 1.54 and time <= 1.56; otherwise {10 if time >= 1.65 and time <= 1.67; otherwise {10 if time >= 1.76 and time <= 1.78; otherwise {10 if time >= 1.87 and time <= 1.89; otherwise {10 if time >= 1.98 and time <= 2; otherwise {10 if time >= 2.09 and time <= 2.11; otherwise {10 if time >= 2.2 and time <= 2.22; otherwise {10 if time >= 2.31 and time <= 2.33; otherwise {10 if time >= 2.43 and time <= 2.45; otherwise {10 if time >= 2.54 and time <= 2.56; otherwise {10 if time >= 2.65 and time <= 2.67; otherwise {10 if time >= 2.76 and time <= 2.78; otherwise {10 if time >= 2.87 and time <= 2.89; otherwise {10 if time >= 2.98 and time <= 3; otherwise {10 if time >= 3.09 and time <= 3.11; otherwise {10 if time >= 3.2 and time <= 3.22; otherwise {10 if time >= 3.31 and time <= 3.33; otherwise {10 if time >= 3.43 and time <= 3.45; otherwise 0}}}}}}}}}}}}}}}}}}}}}}}}}}}}}}}}
- step = {110 if time <= 1 and time >= 0; otherwise {60 if time <= 2 and time > 1; otherwise {45 if time <= 3 and time > 2; otherwise 42}}}
- parameter_3 = {10 if time >= 3.54 and time <= 3.56; otherwise {10 if time >= 3.65 and time <= 3.67; otherwise {10 if time >= 3.76 and time <= 3.78; otherwise {10 if time >= 3.87 and time <= 3.89; otherwise {10 if time >= 3.98 and time <= 4; otherwise {10 if time >= 4.09 and time <= 4.11; otherwise {10 if time >= 4.2 and time <= 4.22; otherwise {10 if time >= 4.31 and time <= 4.33; otherwise {10 if time >= 4.43 and time <= 4.45; otherwise {10 if time >= 4.54 and time <= 4.56; otherwise {10 if time >= 4.65 and time <= 4.67; otherwise {10 if time >= 4.76 and time <= 4.78; otherwise {10 if time >= 4.87 and time <= 4.89; otherwise {10 if time >= 4.98 and time <= 5; otherwise 0}}}}}}}}}}}}}}
- parameter_4 = pulse + parameter_3
- d(GL)/dt = (-kGl) * GL + rGlbasal * tINS / (tINS + INS) + rGl * 1 / (1 + (BG / tBG)^nBG) * 1 / (1 + (GL * (time - DGL) / tGl)^nGl) * tINS / (tINS + INS)
- d(INS)/dt = (-kINS) * INS + (rINS * (BG / tBG2)^nBG2 / (1 + (BG / tBG2)^nBG2) + rINSbasal) * parameter_4
- d(parameter_2)/dt = (-3) * parameter_2 + 3 * step + 330

Parameters
kGl = 22; kINS = 14; rGl = 42570; rGlbasal = 2128; rINS = 80000; rINSbasal = 270; tGl = 85; tBG = 50; tBG2 = 400; tINS = 20; nGl = 5; nBG = 5
nBG2 = 3; DGL = 7.2; parameter_1 (bg) = 600; parameter_2 (bg') = 600